An alternative MEP pathway (blue) proceeds to IPP in seven steps and was constructed using NetGen runs aided by SI
Efficient searching and annotation of metabolic networks using chemical similarity. Dante A. Pertusi, et al. Bioinformatics. 2015 Apr 1;31(7):1016-1024. PMC4382900, F6

An alternative MEP pathway (blue) proceeds to IPP in seven steps and was constructed using NetGen runs aided by SI. The intermediate step connecting (2) and (3) was found by manual search. The pathway to (2) was found with SI in 2 generations, while the pathway connecting (3) to IPP was found in a four-generation SI run

Text mining of the figure suggests these Homo sapiens genes: MATN1
